Pathway of the EGFR-IGF1R model in lung cancer []
CRA toolbox: software package for conditional robustness analysis of cancer systems biology models in MATLAB. Fortunato Bianconi, et al. BMC Bioinformatics. 2019;20:385. PMC6617887, F13
